Relations of Homo sapiens EXOSC1 in Comparative Toxicogenomics Database, through Pathway Commons
Gene-to-gene relations here were derived automatically, often by joining two papers through a shared chemical. They need not mean that one gene acts on the other.

EXOSC1 has its state changed by AQP7 [PMID 11972053, 32406909]; AQP9 [PMID 11972053, 19341753, 32406909]; AS3MT [PMID 28537708, 32406909]; CTSL [PMID 23968587, 32406909]; GSTO1 [PMID 16930657, 32406909]; PNP [PMID 12928150, 19248796, 32406909]; SLCO1B1 [PMID 16479312, 32406909].
EXOSC1 is affected by Resveratrol [PMID 23557933]; Zinc deficiency [PMID 18356318]; aflatoxin B1 [PMID 27153756]; arsenite(3-) [PMID 32406909]; atrazine [PMID 22378314]; coumarin [PMID 35688186]; cyclosporin A [PMID 20106945, 25562108, 27989131]; ivermectin [PMID 32959892]; ozone [PMID 35430440]; perfluorooctane-1-sulfonic acid [PMID 36864359, 37528559]; valproic acid [PMID 29154799].
EXOSC1 is in a complex with G3BP1.